Nitrogen Sources Reprogram Carbon and Nitrogen Metabolism to Promote Andrographolide Biosynthesis in Andrographis paniculata (Burm.f.) Nees Seedlings
Nitrogen Sources Reprogram Carbon and Nitrogen Metabolism to Promote Andrographolide Biosynthesis in Andrographis paniculata (Burm.f.) Nees Seedlings. Shaofen Jian, et al. Int J Mol Sci. 2024 Apr;25(7):3990. PMC11012798, F1

Analysis of the biosynthetic pathway of active diterpene lactones in A. paniculata. (A) The biosynthetic pathway of active diterpene lactones in A. paniculata. Confirmed genes in the synthetic pathways were labeled brown and italic. Green arrows indicate speculative synthetic pathways. Data in boxes indicate log2FC values of AN, UN, and GN in relation to NN, respectively (n = 3). (B) Heatmap of the expression of genes in the synthetic pathways of andrographolide components. The data were normalized. NN—nitrate nitrogen; AN—ammonium nitrogen; UN—urea nitrogen; GN—glycine nitrogen.

Possible Homo sapiens genes, matched automatically to the figure's text: AN
